Cellular and molecular interactions between CLL cells and the tissue microenvironment
PI3K Signaling in Normal B Cells and Chronic Lymphocytic Leukemia (CLL). Klaus Okkenhaug, et al. Curr Top Microbiol Immunol. 2016;393:123-142. PMC4704136, F2

Cellular and molecular interactions between CLL cells and the tissue microenvironment. B cell receptor (BCR) signaling is a key pathway for promoting survival and growth of CLL B cells, mediated via upstream kinases SYK and PI3Kδ, and further downstream signaling detailed in Fig. . In addition, interactions between CLL cells and T cells are central for the expansion of the malignant CLL clone. Interactions via CD40, expressed on the CLL cells, and CD40 ligand (CD154), as well as cytokines (IL4, TNFα, IFNγ, CCL3, CCL4), play an important role in CLL-T-cell cross talk. CLL cells are attracted and retained in tissue microenvironments, such as the secondary lymphatic tissues and the bone marrow, by chemokines that are constitutively secreted by tissue mesenchymal stromal cells (MSC) and monocyte-derived nurselike cells (NLC). These stromal cells establish chemokine gradients, such as CXCL12 and CXCL13 gradients that attract CLL cells via the corresponding G-protein-coupled chemokine receptors, CXCR4 and CXCR5, respectively. Adhesion molecules on the CLL cells, such as CD49d (VLA-4), cooperate with chemokine receptors during this process. NLC also express BAFF and APRIL, as well as CD31 for activation of respective ligands on the leukemia cells, promoting growth and survival of the CLL cells

Candidate Homo sapiens genes, from OCR of the figure and alias matching: BCR, SYK, VCAM1, CD40, CD38, IL4, CXCR4, IFNG, CCL4, CCL3, CXCR5, MSC, CXCL12, CXCL13
Candidate Mus musculus genes, from OCR of the figure and alias matching: Bcr, Syk, Cd40, Cd38, Il4, Cxcr4, Ifng, Ccl4, Ccl3, Cxcr5, Msc, Cxcl12, Cxcl13
